Corticosteroid-triggered multiple tentative rapidly influencing neuronal function
Corticosteroids: way upstream. Therese Riedemann, et al. Mol Brain. 2010;3:2-2. PMC2841592, F3

Schematic representation of corticosteroid-triggered multiple tentative rapidly influencing neuronal function. Corticosteroids are represented by red triangles. Nuclear GR (nGR) interact with caveolins [cf. []]; the interaction probably depends on posttranslational modifications of nGR to yield so-called membrane corticosteroid receptors (mCR). Alternatively, CS-initiated intracellular signaling cascades may result from corticosteroid binding to proteins embedded in the plasma membrane, e.g. G-protein-coupled receptors (GPCR) [] which, upon activation, activate protein kinase A (PKA) and protein kinase C (PKC) in turn. Other evidence points to membrane-bound corticosteroid binding proteins that interact with members of the src family of kinases (SFK) to activate the mitogen-activated protein kinase (MAPK) pathway and/or modulate the activity of other membrane-associated proteins, e.g. NMDA receptors and other ion channels with potential steroid binding sites [,,,]. Under basal conditions, nGR are tethered in the cytoplasm in the form of a protein complex that includes the chaperone heat shock protein 90 (hsp90) which itself may directly interact with Src kinases and the MAPK kinase, MEK [cf. []]. Additionally, direct interactions between the nGR and Ras which may be functionally relevant have been described []. Finally, MAPK-mediated phsophorylation of nGR may influence the transcriptional activity of nGR []. Thus, corticosteroid actions at the plasma membrane can converge and prime or potentiate hormonal actions on gene transcription.
